Limb-girdle muscular dystrophy 2B
KEGG disease H01974
Category: Nervous system disease; Musculoskeletal disease

Limb-girdle muscular dystrophy type 2B (LGMD2B) is an autosomal recessive phenotype of dysferlinopathies, muscle disorders caused by mutations in the dysferlin gene (DYSF). Clinically, it is characterized by weakness in the proximal muscles at onset, involving predominantly the lower limbs. At late stages of the disease, loss of muscle bulk in the pelvic girdle and calf may appear. Onset is typically in the late teens or early adulthood.

[Genes]
- DYSF (dysferlin)

[Classification]
- Human diseases in ICD-11 classification > 08 Diseases of the nervous system > Diseases of neuromuscular junction or muscle > Primary disorders of muscles > 8C70  Muscular dystrophy

[Cross-references]
- ICD-11: 8C70.41
- MeSH: C535899
- OMIM: 253601

[References]
- Szymanska S et al. Case report of an adolescent girl with limb-girdle muscular dystrophy type 2B - the usefulness of muscle protein immunostaining in the diagnosis of dysferlinopathies. Folia Neuropathol 52:452-6 (2014) doi:10.5114/fn.2014.47847
- Illa I et al. Symptomatic dysferlin gene mutation carriers: characterization of two cases. Neurology 68:1284-9 (2007) doi:10.1212/01.wnl.0000256768.79353.60
- Illarioshkin SN et al. Identical dysferlin mutation in limb-girdle muscular dystrophy type 2B and distal myopathy. Neurology 55:1931-3 (2000) doi:10.1212/wnl.55.12.1931
- Weiler T et al. Limb-girdle muscular dystrophy and Miyoshi myopathy in an aboriginal Canadian kindred map to LGMD2B and segregate with the same haplotype. Am J Hum Genet 59:872-8 (1996) PMID:8808603
